Peptidyl-diphthamide biosynthesis in Arabidopsis thaliana (Mouse-ear cress)

Class: Protein modification

Member: Probable diphthine methyl ester synthase, gene At4g31790, UniProt O81769, EC 2.1.1.314
  2-[(3S)-amino-3-carboxypropyl]-L-histidyl-[translation elongation factor 2] + 4 S-adenosyl-L-methionine = diphthine methyl ester-[translation elongation factor 2] + 4 S-adenosyl-L-homocysteine + 3 H(+) [RHEA:42652]
  Function: S-adenosyl-L-methionine-dependent methyltransferase that catalyzes four methylations of the modified target histidine residue in translation elongation factor 2 (EF-2), to form an intermediate called diphthine methyl ester. The four successive methylation reactions represent the second step of diphthamide biosynthesis.
